Fhl1-Pdlim1-Gsn-Actn1 complex
Mus musculus, CORUM

Endogenous immunoprecipitation of the complex has been shown in wild type mouse and transgenic R9C cardiac ventricle lysates using anti-FHL1 antibody.

Cell line: cardiac ventricle lysates
Purification: anti bait coimmunoprecipitation; fluorescence microscopy
Reference: PMID 21246116

Subunits (4):
- Actn1 (actinin, alpha 1): Alpha-actinin-1
- Fhl1 (four and a half LIM domains 1): Four and a half LIM domains protein 1
- Gsn (gelsolin): Gelsolin
- Pdlim1 (PDZ and LIM domain 1 (elfin)): PDZ and LIM domain protein 1
